MNXR150470: 3beta-hydroxyandrost-5-en-17-one,NADPH:oxygen oxidoreductase (7alpha-hydroxylating)

Reaction: H(+) (MNXM1) + 3beta-hydroxyandrost-5-en-17-one (MNXM731293) + O2 (MNXM735438) + NADPH (MNXM738702) = NADP(+) (MNXM5) + 3beta,7alpha-dihydroxyandrost-5-en-17-one (MNXM91460) + H2O (WATER)
Mass and charge balanced.
Compounds:
- H(+) (MNXM1; mnx:PROTON), H, charge 1, SMILES [H+]
- 3beta-hydroxyandrost-5-en-17-one (MNXM731293; chebi:28689), C19H28O2, charge 0, SMILES C[C@]12CC[C@H](O)CC1=CC[C@@H]1[C@@H]2CC[C@]2(C)C(=O)CC[C@@H]12
- O2 (MNXM735438; chebi:15379), O2, charge 0, SMILES O=O
- NADPH (MNXM738702; chebi:57783), C21H26N7O17P3, charge -4, SMILES NC(=O)C1=CN([C@@H]2O[C@H](COP(=O)([O-])OP(=O)([O-])OC[C@H]3O[C@@H](N4C=NC5=C4N=CN=C5N)[C@H](OP(=O)([O-])[O-])[C@@H]3O)[C@@H](O)[C@H]2O)C=CC1
- NADP(+) (MNXM5; chebi:58349), C21H25N7O17P3, charge -3, SMILES NC(=O)C1=CC=C[N+]([C@@H]2O[C@H](COP(=O)([O-])OP(=O)([O-])OC[C@H]3O[C@@H](N4C=NC5=C4N=CN=C5N)[C@H](OP(=O)([O-])[O-])[C@@H]3O)[C@@H](O)[C@H]2O)=C1
- 3beta,7alpha-dihydroxyandrost-5-en-17-one (MNXM91460; chebi:81471), C19H28O3, charge 0, SMILES C[C@]12CC[C@H](O)CC1=C[C@@H](O)[C@@H]1[C@@H]2CC[C@]2(C)C(=O)CC[C@@H]12
- H2O (WATER; mnx:WATER), H2O, charge 0, SMILES [H]O[H]
EC numbers: 1.14.13.17 (Transferred entry: 1.14.14.23)

The same reaction in each source database:
- ModelSEED rxn14327 (3beta-hydroxyandrost-5-en-17-one,NADPH:oxygen oxidoreductase (7alpha-hydroxylating); 3beta-hydroxyandrost-5-en-17-one,NADPH:oxygen oxidoreductase(7alpha-hydroxylating); R08961): NADPH + O2 + H+ + DHA = H2O + NADP + 7alpha-OH-DHEA
